Organism: Mus musculus (Mouse)

Sub-pathway: tetrahydrobiopterin from 7,8-dihydroneopterin triphosphate
Step 1 of 3: 6-pyruvoyl tetrahydrobiopterin synthase, gene Pts, UniProt Q9R1Z7, EC 4.2.3.12
  7,8-dihydroneopterin 3'-triphosphate => 6-pyruvoyl-5,6,7,8-tetrahydropterin + triphosphate + H(+) [RHEA:22048] PMID:9894812
  Cofactors: Zn(2+)

Pathway: tetrahydrobiopterin biosynthesis (cofactor biosynthesis) in Mus musculus (Mouse).
